# receptor for advanced glycosylation end products
KEGG ortholog K19722
Symbol: AGER, RAGE

## Pathways
- Efferocytosis (map04148)
- Neutrophil extracellular trap formation (map04613)
- AGE-RAGE signaling pathway in diabetic complications (map04933)
- Alzheimer disease (map05010)
- Pathways of neurodegeneration - multiple diseases (map05022)
- Diabetic cardiomyopathy (map05415)
- Lipid and atherosclerosis (map05417)

## Genes in model organisms
- Homo sapiens (human): AGER
- Mus musculus (house mouse): Ager
- Rattus norvegicus (rat): Ager

## Cross-references
- GO: 0050785

## References
- Neeper M et al. Cloning and expression of a cell surface receptor for advanced glycosylation end products of proteins. J Biol Chem 267:14998-5004 (1992) PMID:1378843
- Hudson BI et al. Identification, classification, and expression of RAGE gene splice variants. FASEB J 22:1572-80 (2008) doi:10.1096/fj.07-9909com
- Fang F et al. RAGE-dependent signaling in microglia contributes to neuroinflammation, Abeta accumulation, and impaired learning/memory in a mouse model of Alzheimer's disease. FASEB J 24:1043-55 (2010) doi:10.1096/fj.09-139634
